Reaction: Pyridine-2-aldoxime <-> H2O + 2-Cyanopyridine (SABIO-RK)

Pseudomonas chlororaphis: aliphatic aldoxime dehydratase (EC 4.99.1.5), oxdA (Q7WSJ4). Source: Novel aldoxime dehydratase involved in carbon-nitrogen triple bond synthesis of Pseudomonas chlororaphis B23. Sequencing, gene expression, purification, and characterization (PMID 12773527).
  - Pyridine-2-aldoxime => H2O + 2-Cyanopyridine; recombinant; pH 7, 30 °C; kcat 0.0015 s^-1, kcat/Km(Pyridine-2-aldoxime) 0.4333 M^-1 s^-1, Km(Pyridine-2-aldoxime) 0.0034 M, concentration(Pyridine-2-aldoxime) 0 to 0.005 M, concentration(unknown compound) 0.0025 mg/ml